A drug

Properties:
- Formula: C24H28F3N3O3. C4H6O4
- Exact mass: 581.2349
- Mol weight: 581.58

Efficacy:
- Antimalarial

Diseases:
- Vivax malaria
- Malaria

The drug described above: Tafenoquine succinate (USAN)
KEGG drug D10670
Also called: Arakoda (TN); Krintafel (TN)

Classification:
- Anatomical Therapeutic Chemical (ATC) classification > P ANTIPARASITIC PRODUCTS, INSECTICIDES AND REPELLENTS > P01 ANTIPROTOZOALS > P01B ANTIMALARIALS > P01BA Aminoquinolines > P01BA07 Tafenoquine
- USP drug classification > Antiparasitics > Antiprotozoals > Tafenoquine
- Antimicrobials > Antiparasitics > Antmalarials > Aminoquinoline
- New drug approvals in the USA [br08319.html] > New molecular entities and new therapeutic biological products
- New drug approvals in the USA, Europe and Japan [br08328.html] > Approval dates by FDA, EMA and PMDA
- Pharmacogenomic biomarkers [br08341.html] > Polymorphisms and mutations affecting drug response

Comment:
- ATC code: P01BA07
- Chemical structure group: DG01834
- Product (DG01834): D10670<US>

Cross-references:
- CAS: 106635-81-8
- PubChem: 254741631
